References for The Hibicuslide C (Hibicuslide) Family (TC 1.D.37)

Hwang JH., Jin Q., Woo ER. and Lee DG. (2013). Antifungal property of hibicuslide C and its membrane-active mechanism in Candida albicans. Biochimie. 95(10):1917-22.